3,4-dihydroxybenzoate biosynthesis in Candida albicans (strain SC5314 / ATCC MYA-2876) (Yeast)

Class: Aromatic compound metabolism

Sub-pathway: 3,4-dihydroxybenzoate from 3-dehydroquinate
Step 1 of 2: Catabolic 3-dehydroquinase, gene DQD1 (CAALFM_C207260CA), UniProt Q59Z17, EC 4.2.1.10
  3-dehydroquinate = 3-dehydroshikimate + H2O [RHEA:21096]
  Evidence for the pathway: by sequence model
